n-tetradecane
Rattus norvegicus, Comparative Toxicogenomics Database, MeSH C024713

N-tetradecane results in decreased expression of protein:
- Atp1a2, C1s, Ccn5, Ccr1, Clec10a, Col5a1, Cpa3, Cpz, Ctsh, Ctsk, Dab2, Emp3, Fbn1, Fcna, Gpx3, Igf1, Igfbp6, Lgals1, Lyz2, Mcpt1, Pcolce, Tmem176b (PMID 17337753)

N-tetradecane results in increased expression of protein:
- Acsl4, Arc, Areg, Ccn1, Cxcl1, Cxcl2, Fosl1, Homer1, Nr4a2, Ptgs2, Rhob (PMID 17337753)
- Tnf (PMID 15451557)
